iIS312: *Aminosugars metabolism
Organism: Trypanosoma cruzi Dm28c
5 reactions and 5 genes.

1. Glutamine-fructose-6-phosphate transaminase, EC 2.6.1.16
   D-Fructose 6-phosphate + L-Glutamine <=> D-Glucosamine 6-phosphate + L-Glutamate  (cytosol)
   Genes: TCDM_01902
   MetaNetX MNXR100107

2. N acetylglucosamine 6 phosphate synthase, EC 2.3.1.4
   Acetyl-CoA + D-Glucosamine 6-phosphate => N-Acetyl-D-glucosamine 6-phosphate + CoA + H+  (cytosol)
   Genes: TCDM_14202
   Rhea 10292, 10295; KEGG R02058; MetaNetX MNXR95248

3. Phosphoacetylglucosamine mutase, EC 5.4.2.3
   N-Acetyl-D-glucosamine 6-phosphate <=> N-Acetyl-D-glucosamine 1-phosphate  (cytosol)
   Genes: TCDM_01746
   MetaNetX MNXR95250

4. UDP-N-acetylglucosamine diphosphorylase, EC 2.7.7.23
   N-Acetyl-D-glucosamine 1-phosphate + H+ + UTP <=> Diphosphate + UDP-N-acetyl-D-glucosamine  (cytosol)
   Genes: TCDM_01555
   MetaNetX MNXR105033

5. Glucosamine-6-phosphate deaminase; glycosomal
   D-Glucosamine 6-phosphate + H2O <=> D-Fructose 6-phosphate + Ammonium  (peroxisome/glyoxysome)
   Genes: TCDM_02681